Caption: Potential mechanism of PDGF-induced SphK1 expression and proliferation of hPASMCs in pulmonary arterial hypertension (PAH). The PDGF/PDGFR signaling pathway is upregulated in PAH. Activation of this pathway induces phosphorylation of MAPK/ERK, expression and nuclear translocation of the EGR1 transcription factor, and subsequent upregulation of SphK1 gene expression. Increased intracellular SphK1 may then lead to S1P production in hPASMCs, resulting in enhanced proliferation. Abnormal hPASMC proliferation leads to pulmonary vascular remodeling and increased pulmonary vascular resistance in PAH.
Paper: PDGF induces SphK1 expression via Egr-1 to promote pulmonary artery smooth muscle cell proliferation. Justin R. Sysol, et al. Am J Physiol Cell Physiol. 2016 Jun 1;310(11):C983-C992. PMC4935200, F7
Pathway figure: Mechanism of PDGF-induced SphK1 expression and proliferation of hPASMCs in pulmonary arterial hypertension (PAH)
